Ligand: γ-hydroxybutyrate
Type: metabolite, approved drug

Targets:
GABAB receptor [GABBR1|GABBR2|KCTD8|KCTD12|KCTD16] (agonist, partial agonist; human; PMID 40449125)
HCA1 receptor [HCAR1] (agonist, full agonist; pEC50 1.8; human; PMID 19047060)